MNXR137725: 3-aminopropanaldehyde dehydrogenase

Reaction: NADH (MNXM10) + beta-alanine (MNXM144) = NAD(+) (MNXM8) + 3-aminopropanaldehyde (MNXM9988) + H2O (WATER)
Not balanced or not checked.
Compounds:
- NADH (MNXM10; chebi:57945), C21H27N7O14P2, charge -2, SMILES NC(=O)C1=CN([C@@H]2O[C@H](COP(=O)([O-])OP(=O)([O-])OC[C@H]3O[C@@H](N4C=NC5=C4N=CN=C5N)[C@H](O)[C@@H]3O)[C@@H](O)[C@H]2O)C=CC1
- beta-alanine (MNXM144; chebi:57966), C3H7NO2, charge 0, SMILES [NH3+]CCC(=O)[O-]
- NAD(+) (MNXM8; chebi:57540), C21H26N7O14P2, charge -1, SMILES NC(=O)C1=CC=C[N+]([C@@H]2O[C@H](COP(=O)([O-])OP(=O)([O-])OC[C@H]3O[C@@H](N4C=NC5=C4N=CN=C5N)[C@H](O)[C@@H]3O)[C@@H](O)[C@H]2O)=C1
- 3-aminopropanaldehyde (MNXM9988; seedM:cpd17049)
- H2O (WATER; mnx:WATER), H2O, charge 0, SMILES [H]O[H]

The same reaction in each source database:
- ModelSEED rxn13795 (3-aminopropanaldehyde dehydrogenase; 3AMPADH): H2O + NAD + 3-aminopropanaldehyde = NADH + H+ + beta-Alanine
